Pathway figure: Ral GTPase pathway in metastatic bladder cancer: key mediator and therapeutic target
Paper: The Ral GTPase pathway in metastatic bladder cancer: key mediator and therapeutic target. Steven Christopher Smith, et al. Urol Oncol. ;27(1):42-47. PMC3904428, F1
Text mining of the figure suggests these Homo sapiens genes: RALA, RALBP1, PLD1

Caption: RalGTPases may be activated by a variety of stimuli, including guanidine nucleotide exchange factors (RalGEFs) activated by upstream activation of Ras or independent of Ras activation. Also, several other stimuli have been identified that activate Ral, perhaps independently of either of these factors. These include processes known to be hyperactive in cancer cells, including oxidative damage, calcium signaling, and androgen withdrawal []. Once activated by exchange of GDP for GTP, Ral GTPases are able to associate physically with several known (and likely other uncharacterized) effector proteins, to mediate diverse cellular effects.
